A KEGG ortholog group

Name of this ortholog: protein NirF
KEGG ortholog K19345
Symbol: nirF

Genes in model organisms:
* Pseudomonas aeruginosa PAO1: nirF
